Drug actions in the heme degradation pathway
Translational Significance of Heme Oxygenase in Obesity and Metabolic Syndrome. Nader G. Abraham, et al. Trends Pharmacol Sci. ;37(1):17-36. PMC5488647, F2

Drug actions in the heme degradation pathway. HO-1 (inducible) and HO-2 (constitutive) cleave free heme or denatured heme proteins to generate CO, ferritin, and biliverdin, which is subsequently converted to bilirubin by biliverdin reductase. CO has both anti-inflammatory and anti-apoptotic properties ,,,, Ferritin is essential for cellular redox reactions ,, Serum bilirubin levels are positively linked with a decreased risk of CVD and protection against diabetes and vascular dysfunction ,. Drugs focused on the heme degradation pathway predominantly induce HO-1 activity, possibly by interacting with the gene promoter. Biliverdin reductase functions via a direct increase of HO-1 or an increase in bilirubin levels to promote a reduction in oxidative species ,. And mesobiliverdin enhances β-cell function in the pancreas through its antioxidant properties This pathway provides the basis for multiple pharmaceutical and genetic agents that can protect against CVD by increasing HO-1 expression.

Possible Homo sapiens genes, matched automatically to the figure's text: HMOX1, PLXNA3, HMOX2
